EC 2.3.1.234: N6-L-threonylcarbamoyladenine synthase (BRENDA)
Reaction: L-threonylcarbamoyladenylate + adenine37 in tRNA = AMP + N6-L-threonylcarbamoyladenine37 in tRNA
Class: Transferases > Acyltransferases > Transferring groups other than aminoacyl groups
Synonyms: Kae1, Qri7, t(6)A synthase, t(6)A37 threonylcarbamoyladenosine biosynthesis protein KAE1, t6A synthase, tRNA N6-adenosine threonylcarbamoyltransferase, TsaD, YdiE, ygjD
BRENDA pathways: threonine metabolism
MetaCyc pathways: N6-L-threonylcarbamoyladenosine37-modified tRNA biosynthesis

Protein in Saccharomyces cerevisiae: KAE1 (P36132), QRI7 (P43122) (KAE1 (P36132): isoform Kae1; QRI7 (P43122): isoform Qri7) [Wan 2013]; QRI7 (P43122) [Tominaga 2014, Thiaville 2014]
Substrates and products in Saccharomyces cerevisiae: L-threonylcarbamoyladenylate + adenine37 in tRNA -> AMP + N6-L-threonylcarbamoyladenine37 in tRNA [Wan 2013]; L-threonylcarbamoyladenylate + adenine37 in tRNA -> AMP + N6-L-threonylcarbamoyladenine37 in tRNA (product: isoform Qri7 and protein Sua5 are sufficient for N6-threonylcarbamoyladenosine biosynthesis in vitro) [Wan 2013]
Metals and ions in Saccharomyces cerevisiae: presence of metal ions in the crystal structures [Tominaga 2014]
Function in Saccharomyces cerevisiae: physiological function (isoform Kae1 is part of a larger macromolecular assembly called KEOPS with Kae1, Bud32, Cgi121, Gon7 and Pcc1 subunits. Kae1 provides a core essential function that other subunits within KEOPS have evolved to support. Isoform Qri7 complements isoform Kae1 function and complements the function of all subunits) [Wan 2013]; physiological function (isoform Qri7 complements isoform Kae1 function and complements the function of all subunits of a larger macromolecular assembly called KEOPS with Kae1, Bud32, Cgi121, Gon7 and Pcc1 subunits, in growth, N6-threonylcarbamoyladenosine biosynthesis and, to a partial degree, telomeremaintenance. Qri7 alone is sufficient for N6-threonylcarbamoyladenosine biosynthesis with protein Sua5 in vitro) [Wan 2013]; physiological function (threonylcarbamoyl-AMP synthase Sua5 catalyzes the first step leading to the threonyl-carbamoyl-AMP intermediate. Proteins Qri7 and Sua5 together constitute the mitochondrial pathway for the biosynthesis of N6-threonylcarbamoyladenosine. The import of cytoplasmic Sua5 into the mitochondria is required for this organelle to be functional. In vitro, yeast Qri7 can function with either Sua5 or Escherichia coli TsaC. In vivo, Qri7 requires Sua5) [Thiaville 2014]
Localisation in Saccharomyces cerevisiae: mitochondrion (Sua5 catalyzes the first step leading to the threonyl-carbamoyl-AMP intermediate. Proteins Qri7 and Sua5 together constitute the mitochondrial pathway for the biosynthesis of N6-threonylcarbamoyladenosine. The import of cytoplasmic Sua5 into the mitochondria is required for this organelle to be functional) [Thiaville 2014]
Crystal structure in Saccharomyces cerevisiae: 2.9 A crystal structure of isoform Qri7 reveals a simple homodimer arrangement that is supplanted by the heterodimerization of YgjD with protein YeaZ [Wan 2013]; in complex with AMP, to 2.94 A resolution. Two molecules per asymmetric unit, forming a dimer. On the dimerization surface of Qri7, the side chains of Trp136 form hydrogen bonds to the carbonyl groups of the main chains of Ala135 and Arg104, and Gln87 forms hydrogen bonds to the side chains of Asp127 and Lys130. Ala88, Ile90, Gly124, Phe128, Gly131 and Val134 of chains A and B form a hydrophobic surface and contribute to hydrophobic interactions [Tominaga 2014]
Cloning in Saccharomyces cerevisiae: expression in Escherichia coli [Tominaga 2014]
Names used in Saccharomyces cerevisiae: Kae1 [Wan 2013]; Qri7 [Wan 2013, Tominaga 2014, Thiaville 2014]; t(6)A synthase [Wan 2013]; t(6)A37 threonylcarbamoyladenosine biosynthesis protein KAE1 [Wan 2013]

Protein in Pyrococcus abyssi: kae1 (Q9UXT7) (GE5 / CNCM I-1302 / DSM 25543 Q9UXT7) [Perrochia 2013]
Natural substrates and products in Pyrococcus abyssi: L-threonylcarbamoyladenylate + adenine37 in tRNA; comment, then products: the enzyme is involved in the synthesis of N6-threonylcarbamoyladenosine37 in tRNAs, which is found in tRNAs with the anticodon NNU, i.e. tRNAIle, tRNAThr, tRNAAsn, tRNALys, tRNASer and tRNAArg AMP + N6-L-threonylcarbamoyladenine37 in tRNA [Perrochia 2013]
Substrates and products in Pyrococcus abyssi: L-threonylcarbamoyladenylate + adenine37 in tRNA -> AMP + N6-L-threonylcarbamoyladenine37 in tRNA [Perrochia 2013]; L-threonylcarbamoyladenylate + adenine37 in tRNA the enzyme is involved in the synthesis of N6-threonylcarbamoyladenosine37 in tRNAs, which is found in tRNAs with the anticodon NNU, i.e. tRNAIle, tRNAThr, tRNAAsn, tRNALys, tRNASer and tRNAArg; products: AMP + N6-L-threonylcarbamoyladenine37 in tRNA [Perrochia 2013]
Function in Pyrococcus abyssi: physiological function the enzyme is involved in the synthesis of N6-threonylcarbamoyladenosine37 in tRNAs, which is found in tRNAs with the anticodon NNU, i.e. tRNAIle, tRNAThr, tRNAAsn, tRNALys, tRNASer and tRNAArg [Perrochia 2013]
Subunits in Pyrococcus abyssi: More Kae1 is part of a conserved protein complex named kinase, endopeptidase and other proteins of small size (KEOPS) [Perrochia 2013]
Names used in Pyrococcus abyssi: Kae1 Kae1 is part of a conserved protein complex named kinase, endopeptidase and other proteins of small size (KEOPS) [Perrochia 2013]; Qri7 [Perrochia 2013]; t6A synthase [Perrochia 2013]; ygjD [Perrochia 2013]

Protein in Escherichia coli: tsaD (P05852) [Deutsch 2012, Zhang 2014]
Function in Escherichia coli: physiological function (proteins YgjD, YrdC, YjeE, and YeaZ are both necessary and sufficient for threonylcarbamoyl adenosine biosynthesis in vitro. tRNA N6-adenosine threonylcarbamoyltransferase YgjD binds to YjeE, but not to YeaZ) [Deutsch 2012]; physiological function (the ATPase activity of subunit YjeE is strongly activated by the subunits YgjD-YeaZ heterodimer. Ygjd-YeaZ and YjeE form a compact ternary complex only in presence of ATP. The formation of the ternary YgjD-YeaZ-YjeE complex is required for the in vitro biosynthesis of N6-threonylcarbamoyladenosine but not its ATPase activity) [Zhang 2014]
Crystal structure in Escherichia coli: crystal structure of the heterodimer YgjD-YeaZ at 2.3 A shows the presence of a molecule of ADP bound at an atypical site situated at the YgjD-YeaZ interface [Zhang 2014]
Names used in Escherichia coli: tRNA N6-adenosine threonylcarbamoyltransferase [Deutsch 2012]; TsaD [Deutsch 2012, Zhang 2014]; ygjD [Deutsch 2012, Zhang 2014]

Protein in Bacillus subtilis: tsaD (O05518) [Lauhon 2012]
Substrates and products in Bacillus subtilis: L-threonylcarbamoyladenylate + adenine37 in tRNA -> AMP + N6-L-threonylcarbamoyladenine37 in tRNA [Lauhon 2012]
Function in Bacillus subtilis: physiological function (N6-threonylcarbamoyladenonsine biosynthesis in Bacillus subtilis requires the four proteins Ywl/TsaC, YdiB/TsaE, YdiC/TsaB and YdiE/TsaD. YwlC catalyzes the conversion of L-threonine, bicarbonate/CO2 and ATP to give the intermediate L-threonylcarbamoyl-AMP and diphosphate as products. Purified L-threonylcarbamoyl-AMP is efficiently processed to N6-threonylcarbamoyladenonsine by the YdiBCE proteins in the presence of tRNA substrates. This reaction is ATP independent in vitro. Data suggest channeling of the intermediate) [Lauhon 2012]
Names used in Bacillus subtilis: TsaD [Lauhon 2012]; YdiE [Lauhon 2012]

Natural substrates and products in Pyrococcus abyssi GE5 / CNCM I-1302 / DSM 25543: L-threonylcarbamoyladenylate + adenine37 in tRNA; comment, then products: the enzyme is involved in the synthesis of N6-threonylcarbamoyladenosine37 in tRNAs, which is found in tRNAs with the anticodon NNU, i.e. tRNAIle, tRNAThr, tRNAAsn, tRNALys, tRNASer and tRNAArg AMP + N6-L-threonylcarbamoyladenine37 in tRNA [Perrochia 2013]
Substrates and products in Pyrococcus abyssi GE5 / CNCM I-1302 / DSM 25543: L-threonylcarbamoyladenylate + adenine37 in tRNA -> AMP + N6-L-threonylcarbamoyladenine37 in tRNA [Perrochia 2013]; L-threonylcarbamoyladenylate + adenine37 in tRNA the enzyme is involved in the synthesis of N6-threonylcarbamoyladenosine37 in tRNAs, which is found in tRNAs with the anticodon NNU, i.e. tRNAIle, tRNAThr, tRNAAsn, tRNALys, tRNASer and tRNAArg; products: AMP + N6-L-threonylcarbamoyladenine37 in tRNA [Perrochia 2013]

Protein in Bacillus subtilis 168: tsaD (O05518) [Lauhon 2012]
Substrates and products in Bacillus subtilis 168: L-threonylcarbamoyladenylate + adenine37 in tRNA -> AMP + N6-L-threonylcarbamoyladenine37 in tRNA [Lauhon 2012]

References:
[Lauhon 2012] Lauhon, C.T. Mechanism of N6-threonylcarbamoyladenonsine (t6A) biosynthesis: isolation and characterization of the intermediate threonylcarbamoyl-AMP (2012), Biochemistry, 51, 8950-8963.
[Deutsch 2012] Deutsch, C.; El Yacoubi, B.; de Crecy-Lagard, V.; Iwata-Reuyl, D. Biosynthesis of threonylcarbamoyl adenosine (t6A), a universal tRNA nucleoside (2012), J. Biol. Chem., 287, 13666-13673.
[Perrochia 2013] Perrochia, L.; Crozat, E.; Hecker, A.; Zhang, W.; Bareille, J.; Collinet, B.; van Tilbeurgh, H.; Forterre, P.; Basta, T. In vitro biosynthesis of a universal t6A tRNA modification in Archaea and Eukarya (2013), Nucleic Acids Res., 41, 1953-1964.
[Wan 2013] Wan, L.C.K.; Mao, D.Y.L.; Neculai, D.; Strecker, J.; Chiovitti, D.; Kurinov, I.; Poda, G.; Thevakumaran, N.; Yuan, F.; Szilard, R.K.; Lissina, E.; Nislow, C.; Caudy, A.A.; Durocher, D.; Sicheri, F. Reconstitution and characterization of eukaryotic N6-threonylcarbamoylation of tRNA using a minimal enzyme system (2013), Nucleic Acids Res., 41, 6332-6346.
[Tominaga 2014] Tominaga, T.; Kobayashi, K.; Ishii, R.; Ishitani, R.; Nureki, O. Structure of Saccharomyces cerevisiae mitochondrial Qri7 in complex with AMP (2014), Acta Crystallogr. Sect. F, 70, 1009-1014.
[Thiaville 2014] Thiaville, P.C.; El Yacoubi, B.; Perrochia, L.; Hecker, A.; Prigent, M.; Thiaville, J.J.; Forterre, P.; Namy, O.; Basta, T.; de Crecy-Lagard, V. Cross kingdom functional conservation of the core universally conserved threonylcarbamoyladenosine tRNA synthesis enzymes (2014), Eukaryot. Cell, 13, 1222-1231.
[Zhang 2014] Zhang, W.; Collinet, B.; Perrochia, L.; Durand, D.; Van Tilbeurgh, H. The ATP-mediated formation of the YgjD-YeaZ-YjeE complex is required for the biosynthesis of tRNA t6A in Escherichia coli (2014), Nucleic Acids Res., 43, 1804-1817.